C1c-C4a:C1c-*:C8y+O1a-C8y+O4a
KEGG reaction class RC00596 (atom-type changes at the reaction centre, the different atoms and the matched atoms)

## Substrate-product pairs
- Benzaldehyde / L-threo-3-Phenylserine
- 4-Hydroxy-3-methoxy-benzaldehyde / 1-(4-Hydroxy-3-methoxyphenyl)-2-(2-methoxyphenoxy)propane-1,3-diol
- Veratraldehyde / 1,2-Bis(3,4-dimethoxyphenyl)propane-1,3-diol
- Veratraldehyde / 1-(3,4-Dimethoxyphenyl)-2-(2-methoxyphenoxy)propane-1,3-diol
- 3-Dimethylallyl-4-hydroxybenzaldehyde / 3-Dimethylallyl-beta-hydroxy-L-tyrosyl-[pcp]

## Reactions
- L-threo-3-Phenylserine <=> Glycine + Benzaldehyde (R01766)
- 1,2-Bis(3,4-dimethoxyphenyl)propane-1,3-diol + Hydrogen peroxide <=> Veratraldehyde + 1-(3,4-Dimethoxyphenyl)ethane-1,2-diol + H2O (R04461)
- 3-Dimethylallyl-beta-hydroxy-L-tyrosyl-[pcp] <=> 3-Dimethylallyl-4-hydroxybenzaldehyde (R06761)
- 1-(3,4-Dimethoxyphenyl)-2-(2-methoxyphenoxy)propane-1,3-diol + Hydrogen peroxide <=> Veratraldehyde + o-Methoxyphenol + Glycolaldehyde + H2O (R11501)
- 1-(4-Hydroxy-3-methoxyphenyl)-2-(2-methoxyphenoxy)propane-1,3-diol + Hydrogen peroxide <=> 4-Hydroxy-3-methoxy-benzaldehyde + o-Methoxyphenol + Glycolaldehyde + H2O (R11503)

## Pathways
- Novobiocin biosynthesis (rn00401)
- Biosynthesis of secondary metabolites (rn01110)
